Pathway: dimethylallyl diphosphate biosynthesis
Organism: Thermotoga petrophila (strain ATCC BAA-488 / DSM 13995 / JCM 10881 / RKU-1)

Class: Isoprenoid biosynthesis

Sub-pathway: dimethylallyl diphosphate from (2E)-4-hydroxy-3-methylbutenyl diphosphate
Step 1 of 1: 4-hydroxy-3-methylbut-2-enyl diphosphate reductase, gene ispH (Tpet_1350), UniProt A5IME1, EC 1.17.7.4
  isopentenyl diphosphate + 2 oxidized [2Fe-2S]-[ferredoxin] + H2O = (2E)-4-hydroxy-3-methylbut-2-enyl diphosphate + 2 reduced [2Fe-2S]-[ferredoxin] + 2 H(+) [RHEA:24488]
  dimethylallyl diphosphate + 2 oxidized [2Fe-2S]-[ferredoxin] + H2O = (2E)-4-hydroxy-3-methylbut-2-enyl diphosphate + 2 reduced [2Fe-2S]-[ferredoxin] + 2 H(+) [RHEA:24825]
  Cofactors: [4Fe-4S] cluster
  Function: Catalyzes the conversion of 1-hydroxy-2-methyl-2-(E)-butenyl 4-diphosphate (HMBPP) into a mixture of isopentenyl diphosphate (IPP) and dimethylallyl diphosphate (DMAPP). Acts in the terminal step of the DOXP/MEP pathway for isoprenoid precursor biosynthesis.
  Evidence for the pathway: by sequence model
